Polystyrene nanoplastic-induced PPAR signaling dysregulation leading to hepatic steatosis and metabolic dysfunction via oxidative stress-driven lipid metabolism reprogramming
Adverse outcome pathway 650, AOP-Wiki. Short name: Nanoplastic PPAR activation leading to hepatic steatosis

No key events are listed yet.

Known modulating factors:
Modulating Factor (MF) | Influence or Outcome | KER(s) involved
| |